Receptor: F2RL1
Organism: Homo sapiens
Protein name: Proteinase-activated receptor 2

Ligands in cell-cell communication lists:
F2 (Prothrombin): listed by Baccin 2019 (via LIANA), CellChatDB (via LIANA), CellChatDB v2, CellTalkDB, Cellinker (via LIANA), ConnectomeDB2025, HPMR (via LIANA), LIANA consensus, LRdb, NicheNet v1, NicheNet v2, OmniPath ligrecextra, Qiao 2014, Ramilowski 2015, connectomeDB2020, iTALK; PARs signalling; secreted signaling; KEGG: hsa04080; secreted ligand; literature supported; stimulation; PMID 11356985, 10978167
PLG (Plasminogen): listed by Baccin 2019 (via LIANA), CellChatDB (via LIANA), CellChatDB v2, CellTalkDB, Cellinker (via LIANA), ConnectomeDB2025, LIANA consensus, LRdb, NicheNet v1, NicheNet v2, OmniPath ligrecextra, Ramilowski 2015, connectomeDB2020, iTALK; PARs signalling; secreted signaling; KEGG: hsa04080; secreted ligand; literature supported; predicted; stimulation; PMID 12604689, 10978167, 9020112
CTSG (Cathepsin G): listed by CellChatDB (via LIANA), CellChatDB v2, NicheNet v1, NicheNet v2, OmniPath ligrecextra; PARs signalling; secreted signaling; KEGG: hsa04080; predicted; inhibition; PMID 10978167
PRSS1 (Serine protease 1): listed by CellChatDB (via LIANA), CellChatDB v2, LIANA consensus, NicheNet v2, OmniPath ligrecextra; PARs signalling; secreted signaling; KEGG: hsa04080; stimulation; PMID 9349532, 10978167
PRSS2 (Trypsin-2): listed by CellChatDB (via LIANA), CellChatDB v2, LIANA consensus, NicheNet v2, OmniPath ligrecextra; PARs signalling; secreted signaling; KEGG: hsa04080; stimulation; PMID 10978167
PRSS3 (Trypsin-3): listed by CellChatDB (via LIANA), CellChatDB v2, LIANA consensus, NicheNet v2, OmniPath ligrecextra; PARs signalling; secreted signaling; KEGG: hsa04080; stimulation; PMID 10978167
GZMA (Granzyme A): listed by CellChatDB (via LIANA), CellChatDB v2, LIANA consensus, OmniPath ligrecextra; PARs signalling; secreted signaling; KEGG: hsa04080; stimulation
TPSB2 (Tryptase beta-2): listed by Cellinker (via LIANA), ConnectomeDB2025, LIANA consensus, NicheNet v2; PMID 9020112
TPSAB1 (Tryptase alpha/beta-1): listed by Cellinker (via LIANA), LIANA consensus, NicheNet v2
AGT (Angiotensinogen): listed by NicheNet v1; predicted
ANXA1 (Annexin A1): listed by NicheNet v1; predicted
APP (Amyloid-beta precursor protein): listed by NicheNet v1; predicted
AVP (Vasopressin-neurophysin 2-copeptin): listed by NicheNet v1; predicted
CCK (Cholecystokinin): listed by NicheNet v1; predicted
Calcium: listed by MetaLinksDB; metabolite binding; score 900
EDN1 (Endothelin-1): listed by NicheNet v1; predicted
EDN2 (Endothelin-2): listed by NicheNet v1; predicted
EDN3 (Endothelin-3): listed by NicheNet v1; predicted
GAST (Gastrin): listed by NicheNet v1; predicted
GCG (Pro-glucagon): listed by NicheNet v1; predicted
GHRL (Appetite-regulating hormone): listed by NicheNet v1; predicted
GNRH1 (Progonadoliberin-1): listed by NicheNet v1; predicted
GRP (Gastrin-releasing peptide): listed by NicheNet v1; predicted
HCRT (Hypocretin neuropeptide precursor): listed by NicheNet v1; predicted
KISS1 (Metastasis-suppressor KiSS-1): listed by NicheNet v1; predicted
KLK14 (Kallikrein-14): listed by CellChatDB v2; KLK signalling; secreted signaling; PMID 35102281
KLK2 (Kallikrein-2): listed by CellChatDB v2; KLK signalling; secreted signaling; PMID 35102281
KLK4 (Kallikrein-4): listed by CellChatDB v2; KLK signalling; secreted signaling; PMID 35102281
KLK5 (Kallikrein-5): listed by CellChatDB v2; KLK signalling; secreted signaling; PMID 35102281, 33543017
KLK6 (Kallikrein-6): listed by CellChatDB v2; KLK signalling; secreted signaling; PMID 35102281
KLK7 (Kallikrein-7): listed by CellChatDB v2; KLK signalling; secreted signaling; PMID 33543017
KNG1 (Kininogen-1): listed by NicheNet v1; predicted
NMB (Neuromedin-B): listed by NicheNet v1; predicted
NMS (Neuromedin-S): listed by NicheNet v1; predicted
NMU (Neuromedin-U): listed by NicheNet v1; predicted
NPFF (Pro-FMRFamide-related neuropeptide FF): listed by NicheNet v1; predicted
NPS (Neuropeptide S): listed by NicheNet v1; predicted
NTS (Neurotensin/neuromedin N): listed by NicheNet v1; predicted
OXT (Oxytocin-neurophysin 1 proprotein): listed by NicheNet v1; predicted
PMCH (Pro-MCH): listed by NicheNet v1; predicted
PROK1 (Prokineticin-1): listed by NicheNet v1; predicted
PROK2 (Prokineticin-2): listed by NicheNet v1; predicted
QRFP (Orexigenic neuropeptide QRFP): listed by NicheNet v1; predicted
SAA1 (Serum amyloid A-1 protein): listed by NicheNet v1; predicted
TAC1 (Protachykinin-1): listed by NicheNet v1; predicted
TAC3 (Tachykinin-3): listed by NicheNet v1; predicted
TRH (Pro-thyrotropin-releasing hormone): listed by NicheNet v1; predicted
UTS2 (Urotensin-2): listed by NicheNet v1; predicted
UTS2B (Urotensin-2B): listed by NicheNet v1; predicted
XCL1 (Lymphotactin): listed by NicheNet v1; predicted
XCL2 (Cytokine SCM-1 beta): listed by NicheNet v1; predicted